Organism: Saccharomyces cerevisiae S288C
Assembly: Heterotetramer

Components:
MTW1 (Kinetochore-associated protein MTW1, UniProt P39731), 1 copy
DSN1 (Kinetochore-associated protein DSN1, UniProt P40568), 1 copy
NNF1 (Kinetochore-associated protein NNF1, UniProt P47149), 1 copy
NSL1 (Kinetochore-associated protein NSL1, UniProt Q12143), 1 copy

Evidence: physical interaction evidence used in manual assertion (ECO:0000353); intact:EBI-2911535
References: PMID 16932742, PMID 14633972

Complex: Kinetochore MIS12 complex
Complex Portal accession: CPX-1186
Also called: MIND complex; Mtw1p including Nnf1p-Nsl1p-Dsn1p complex; MTW1 complex

Required for normal chromosome alignment and segregation, kinetochore formation during mitosis, proper kinetochore microtubule attachments and for the spindle assembly checkpoint. The complex plays a role in establishing a bipolar spindle-kinetochore interaction by joining kinetochore subunits contacting DNA to those contacting microtubules. Mis12/MIND is part of a tridentate linker layer, which also contains the Ndc80 (CPX-548) and COMA (CPX-1187) complexes. Evidence suggests interactions between COMA, MIND, and Ndc80 complexes. The Mis12/MIND complex is a platform onto which outer kinetochore proteins assemble, including microtubule-binding proteins. It is proposed to have a distinct function with respect to force generation and microtubule attachment. In the absence of MIND, there is bipolar binding without the generation of sufficient pulling force to cause centromere stretching and transient sister-chromatid separation. MIND requires CBF3 complex for assembly onto centromeric DNA. Different combinations of MIND subunits have been found, which may reflect the regulated steps in kinetochore assembly.

Gene Ontology: MIS12/MIND type complex (GO:0000444); nucleus (GO:0005634); spindle pole (GO:0000922); attachment of spindle microtubules to kinetochore (GO:0008608); kinetochore (GO:0000776)